Mutation-activated BRAF to ERK signaling pathway
KEGG network element N00013, Homo sapiens
Type: Variant

Definition:
BRAF* -> MEK -> ERK

Steps:
Step 1: BRAF* activates MEK (MAP2K1, MAP2K2).
Step 2: MEK activates ERK (MAPK1, MAPK3).

Variants:
* 673v1 (BRAF*)  BRAF mutation

Genes:
* BRAF; B-Raf proto-oncogene, serine/threonine kinase (GeneID 673)
* MAP2K1; mitogen-activated protein kinase kinase 1 (GeneID 5604)
* MAP2K2; mitogen-activated protein kinase kinase 2 (GeneID 5605)
* MAPK1; mitogen-activated protein kinase 1 (GeneID 5594)
* MAPK3; mitogen-activated protein kinase 3 (GeneID 5595)

Network maps:
* Melanoma (nt06268)
* Thyroid cancer (nt06274)
* ERK signaling (cancer) (nt06210)

Pathways:
* Thyroid cancer (hsa05216)
* Melanoma (hsa05218)

Diseases:
* Thyroid cancer (H00032)
* Melanoma (H00038)

References:
* Chiloeches A and Marais R. Is BRAF the Achilles' Heel of thyroid cancer? Clin Cancer Res 12:1661-4 (2006) doi:10.1158/1078-0432.CCR-06-0051
* Kondo T et al. Pathogenetic mechanisms in thyroid follicular-cell neoplasia. Nat Rev Cancer 6:292-306 (2006) doi:10.1038/nrc1836
